microRNA: hsa-miR-4727-5p
Species: Homo sapiens
Database: miRTarBase
Content: experimentally tested microRNA to target interactions; genes are those of the organism named

Weak evidence from HITS-CLIP, PMID 19536157 (9):
AGPAT4 CABP4 DGAT1 EPB41 GTPBP4 HOXD9 PPM1F TGFA TMEM132E-DT

Weak evidence from HITS-CLIP, PMID 23313552 (5):
PVR C15orf40 CPS1 IGF1R ZNF117

Weak evidence from HITS-CLIP, PMID 23824327 (33):
ICA1L, ALDOA, USP49, ZNF546, VASH1, APOH, ISCA2, MAP3K2, PLCL1, AGO3, PNPLA3, LEMD2, NFKBID, PRKAB1, TADA2A, SLC16A9, USP14, CCDC149, AGMO, LINC00598, TNFRSF13C, NKX2-3, NDUFA9, NFIC, ZNF592,
RDH13, GPR45, DIO2, MDGA1, MON1B, CISD3, LENG9, SVOP

Weak evidence from HITS-CLIP, PMID 27418678 (1):
RAD50

Weak evidence from PAR-CLIP, PMID 20371350 (1):
RPL24

Weak evidence from PAR-CLIP, PMID 21572407 (3):
- BOC (BOC cell adhesion associated, oncogene regulated)
- C19orf47 (chromosome 19 open reading frame 47)
- YTHDC1 (YTH N6-methyladenosine RNA binding protein C1)

Weak evidence from PAR-CLIP, PMID 22012620 (4):
DCP2, SYNGR1, RIC8A, C1orf56

Weak evidence from PAR-CLIP, PMID 22100165 (3):
FGF7 SLC7A14 CASS4

Weak evidence from PAR-CLIP, PMID 22291592 (1):
REPS2

Weak evidence from PAR-CLIP, PMID 23592263 (4):
CELF1 ENDOD1 EDN1 UNC119B

Weak evidence from PAR-CLIP, PMID 23708386 (3):
EDN3 TOGARAM2 EIPR1

Weak evidence from PAR-CLIP, PMID 26701625 (5):
- FBRS (fibrosin)
- HSPG2 (heparan sulfate proteoglycan 2)
- SBK1 (SH3 domain binding kinase 1)
- SZRD1 (SUZ RNA binding domain containing 1)
- TBL3 (transducin beta like 3)
